PIKFYVE (Homo sapiens): relations recorded in KEGG
These relations were computed from reaction records, so a cited paper may support only one of the underlying steps.

PIKFYVE catalyses a step that follows the step catalysed by MTM1 [PMID 10419465, 11733541, 12270933, 12890864, 14660569, 14722070 and 3 more].